SLC38A2 (solute carrier family 38, member 2)
Signalling relations curated in SPIKE. Organism: Homo sapiens.

- Upstream: TP53 inhibits (-) SLC38A2 by transcription regulation. Automated transfer [Riley 2008, PMID 18431400]
- Interacts with: STX11 (IP) [PMID 16169070]